Boc: innate immunity interactions
Curated in InnateDB. Organism: Mus musculus.

Boc physically interacts with Stat3 (physical interaction; Boc dna). chromatin immunoprecipitation assays, fibroblast, embryonic fibroblast cell line, PMID 18065416